Ganglioside Fuc(Gal)-GM1(t20:0)

SwissLipids class SLM:000758506.
Synonyms: alpha-D-galactosyl-(1->3)-[alpha-L-fucosyl-(1->2)]-beta-D-galactosyl-(1->3)-N-acetyl-beta-D-galactosaminyl-(1->4)-[N-acetyl-alpha-neuraminosyl-(2->3)]-beta-D-galactosyl-(1->4)-beta-D-glucosyl-(1<->1')-ceramide(t20:0)(1-) 
Parent class: alpha-D-galactosyl-(1->3)-[alpha-L-fucosyl-(1->2)]-beta-D-galactosyl-(1->3)-N-acetyl-beta-D-galactosaminyl-(1->4)-[N-acetyl-alpha-neuraminosyl-(2->3)]-beta-D-galactosyl-(1->4)-beta-D-glucosyl-(11')-ceramide(1-)
Formula: C70H121N3O41R
SMILES: O([C@@H]1[C@H](O[C@@H](OC[C@@H]([C@@H]([C@@H](CCCCCCCCCCCCCCCC)O)O)NC(*)=O)[C@@H]([C@H]1O)O)CO)[C@H]2[C@@H]([C@H]([C@H]([C@H](O2)CO)O[C@H]3[C@@H]([C@H]([C@H]([C@H](O3)CO)O)O[C@H]4[C@@H]([C@H]([C@H]([C@H](O4)CO)O)O[C@@H]5[C@@H]([C@H]([C@H]([C@H](O5)CO)O)O)O)O[C@@H]6O[C@H]([C@H]([C@H]([C@@H]6O)O)O)C)NC(C)=O)O[C@@]7(C[C@@H]([C@H]([C@@](O7)([C@@H]([C@@H](CO)O)O)[H])NC(C)=O)O)C(=O)[O-])O
ChEBI: CHEBI:142296
Lipid structures in the class: 85